Reaction: GDP + D-Galactose 1-phosphate <-> Phosphate + GDP-D-galactose (SABIO-RK)
MetaNetX Reaction: MNXR141529

Arabidopsis thaliana: GDP-L-galactose phosphorylase (EC 2.7.7.69), VTC2 (Q8RWE8). Source: Arabidopsis VTC2 encodes a GDP-L-galactose phosphorylase, the last unknown enzyme in the Smirnoff-Wheeler pathway to ascorbic acid in plants (PMID 17462988).
  - D-Galactose 1-phosphate + GDP => Phosphate + GDP-D-galactose; rate law Michaelis-Menten; recombinant; pH 7.5, 26 °C; concentration(D-Galactose 1-phosphate) 0.0025 to 0.04 M, concentration(Phosphate) 0.005 M, kcat 0.023 ± 0.002 s^-1, kcat/Km(D-Galactose 1-phosphate) 0.34 ± 0.02 M^-1 s^-1, Km(D-Galactose 1-phosphate) 0.067 ± 0.003 M